AQP2 (aquaporin 2)
Homo sapiens, PhosphoSitePlus regulatory sites

Protein type: Channel, misc.; Membrane protein, integral; Membrane protein, multi-pass; Transporter; Transporter, aquaporin family
UniProt: P41181

Modified sites with a known effect (5):
- S256 phosphorylation: REVRRRQsVELHSPQ | function: molecular association, regulation; intracellular localization | process: exocytosis, induced | protein binding: HSP70 (disrupted); VTA1 (disrupted); TIRAP (induced); AQP2 (induced) | PMID 11067864; 11076974; 12194985; 14519593; 15625084; 16120822; 16303856; 17940053; 18042467; 18664568; 19357255; 22778181; 24700872; 26714855; 28710278; 29145196; 32486031; 32529500
- S261 phosphorylation: RQSVELHsPQSLPRG | function: molecular association, regulation; intracellular localization | process: exocytosis, induced | protein binding: HSP70 (disrupted); VTA1 (disrupted) | PMID 22778181; 28710278; 29145196; 32529500
- S264 phosphorylation: VELHSPQsLPRGTKA | function: intracellular localization | process: exocytosis, induced | PMID 22778181; 32529500
- T269 phosphorylation: PQSLPRGtKA_____ | function: molecular association, regulation; intracellular localization | process: endocytosis, inhibited | protein binding: VTA1 (disrupted) | PMID 22778181; 28710278; 32486031; 32529500
- K270 ubiquitylation: QSLPRGTkA______ | function: protein degradation; intracellular localization; phosphorylation | note: LIP5 binding to AQP2 is independent of AQP2 ubiquitination; stimulates phosphorylation of S261 | PMID 19357255; 21209006
